IPC-1 (C24) (cpd32288) in ModelSEED biochemistry

formula C48H95NO11P, charge -1, mass 893.252; SMILES CCCCCCCCCCCCCCCCCCCCCCCC(=O)N[C@@H](COP(=O)([O-])O[C@@H]1[C@H](O)[C@H](O)[C@@H](O)[C@H](O)[C@H]1O)[C@H](O)CCCCCCCCCCCCCCC; InChIKey SJUUDDANVVUTJD-LOTZUYGHSA-M

Synonyms: (2S,3R)-3-hydroxy-2-(tetracosanoylamino)octadecyl (1S,2R,3R,4S,5S,6R)-2,3,4,5,6-pentahydroxycyclohexyl phosphate; IPC-A (C24); Ins-1-P-Cer(d18:0/24:0); N-tetracosanoylsphinganine-(1D-myo-inositol); inositol phosphoceramide A (C24); inositol phosphorylceramide A (C24); inositol-P-ceramide A (C24); inositol-P-ceramide-A (18:0/24:0)

MetaCyc CPD-16374; ChEBI 65091

Formed in:
- L-1-phosphatidyl-inositols + Cer(d18:0/24:0) <=> IPC-1 (C24) + a 1,2-diacyl-sn-glycerol (rxn50229)
Consumed in:
- GDP-mannose + IPC-1 (C24) <=> GDP + H+ + mannosyl-alpha-1->6-inositol phospho-N-tetracosanoylsphinganine (rxn50246)